Automatic matches of the figure's words to Homo sapiens gene names (unchecked): MIR762, TAB2, ENDOV, RELA

Caption: a Synaptosomal miRNAs expression network in various human diseases. b MiRNAs target and seed sequences network of synaptosomal miRNAs in the AD and healthy state. Red nodes represent increased expression and green nodes represent a decreased expression of miRNAs. c Possible molecular mechanism of miR-501-3 and miR-502-3p in AD progression via negative modulation of GABAergic synapse. Inhibition of GABARA1 expression by the overexpression of these miRNAs could inhibits the GABAergic synapse function in AD.
Paper: Synaptosome microRNAs regulate synapse functions in Alzheimer’s disease. Subodh Kumar, et al. NPJ Genom Med. 2022;7:47. PMC9359989, F6
Pathway figure: Ingenuity pathway analysis of synaptosomal miRNAs in AD
